Proline Metabolism (SMP0000815, PW000794)

Organism: Escherichia coli
Category: Metabolite Pathway / Metabolic

Summary
The creation of L-proline in E. coli starts with L-glutamic acid being phosphorylated through an ATP driven glutamate 5-kinase resulting in a L-glutamic acid 5-phosphate. This compound is then reduced through an NADPH driven gamma glutamyl phosphate reductase resulting in the release of a phosphate, an NADP and a L-glutamic gamma-semialdehyde. L-glutamic gamma-semialdehyde is dehydrated spontaneously, resulting in a release of water,hydrogen ion and 1-Pyrroline-5-carboxylic acid. The latter compound is reduced by an NADPH driven pyrroline-5-carboxylate reductase which is then reduced to L-proline. L-proline works as a repressor of the pyrroline-5-carboxylate reductase enzyme and glutamate 5-kinase. Three genetic loci, proA, proB and proC control the biosynthesis of L-proline in E. coli.The pathway begins with a reaction that is catalyzed by γ-glutamyl kinase, which is encoded by proB. Next, NADPH-dependent reduction of γ-glutamyl phosphate to glutamate-5-semialdehyde, occurs through catalyzation by glutamate-5-semialdehyde dehydrogenase, encoded by proA. Following this, both enzymes join together in a multimeric bi-functional enzyme complex called γ-glutamyl kinase-GP-reductase multienzyme complex. This formation is thought to protect the highly labile glutamyl phosphate from the antagonistic nucleophilic and aqueous environment found in the cell. Finally, NADPH-dependent pyrroline-5-carboxylate reductase encoded by proC catalyzes the reduction of pyrroline 5-carboxylate into L-proline. Proline is metabolized in E. coli by returning to the form of L-glutamate, which is then degraded to α-ketoglutarate,which serves as an intermediary of the TCA cycle. Interestingly enough, L-glutamate, the obligate intermediate of the proline degradation pathway, is not able to serve as an outright source of carbon and energy for E. coli, because the rate at which glutamate transport supplies exogenous glutamate is not adequate. The process by which proline is turned into L-glutamate starts with L-proline interacting with ubiquinone through a bifunctional protein putA resulting in an ubiquinol, a hydrogen ion and a 1-pyrroline-5-carboxylic acid. The latter compound is then hydrated spontaneously resulting in a L-glutamic gamma-semialdehyde. This compound is then processed by interacting with water through an NAD driven bifunctional protein putA resulting in a hydrogen ion, NADH and L-glutamic acid.

Proteins
Gamma-glutamyl phosphate reductase (proA, P07004); Pyrroline-5-carboxylate reductase (proC, P0A9L8); Glutamate/aspartate transport ATP-binding protein gltL (gltL, P0AAG3); Bifunctional protein putA (putA, P09546); Glutamate/aspartate periplasmic-binding protein (gltI, P37902); Glutamate 5-kinase (proB, P0A7B5); Glutamate/aspartate transport system permease protein gltK (gltK, P0AER5); Glutamate/aspartate transport system permease protein gltJ (gltJ, P0AER3)

Metabolites
1-Pyrroline-5-carboxylic acid; Adenosine diphosphate; Adenosine triphosphate; Hydrogen Ion; L-Glutamic acid; L-Glutamic acid 5-phosphate; L-Glutamic γ-semialdehyde; L-Proline; NAD; NADH; NADP; NADPH; Phosphate; Ubiquinol-1; Ubiquinone-1; Water

Reactions
1. L-Glutamic acid [Periplasmic Space] + Adenosine triphosphate [Cytosol] + Water [Cytosol] => Adenosine diphosphate [Cytosol] + Phosphate [Cytosol] + Hydrogen Ion [Cytosol] + L-Glutamic acid [Cytosol]; catalysed by glutamate / aspartate ABC transporter (gltK, gltL, gltI, gltJ) in Inner Membrane
2. L-Glutamic acid + Adenosine triphosphate => Adenosine diphosphate + L-Glutamic acid 5-phosphate; catalysed by γ-glutamyl kinase (proB)
3. Hydrogen Ion + L-Glutamic acid 5-phosphate + NADPH => NADP + L-Glutamic γ-semialdehyde + Phosphate; catalysed by glutamate-5-semialdehyde dehydrogenase (proA); EC 1.2.1.41
4. Water + L-Glutamic γ-semialdehyde + NAD => NADH + L-Glutamic acid + 2 Hydrogen Ion; catalysed by proline dehydrogenase (putA)
5. L-Glutamic γ-semialdehyde => Water + 1-Pyrroline-5-carboxylic acid + Hydrogen Ion
6. Water + 1-Pyrroline-5-carboxylic acid + Hydrogen Ion => L-Glutamic γ-semialdehyde; spontaneous
7. 1-Pyrroline-5-carboxylic acid + Hydrogen Ion + NADPH => NADP + L-Proline; catalysed by pyrroline-5-carboxylate reductase (proC); EC 1.5.1.2
8. Ubiquinone-1 + L-Proline => 1-Pyrroline-5-carboxylic acid + Hydrogen Ion + Ubiquinol-1; catalysed by proline dehydrogenase (putA); EC 1.5.5.2

References
PMID 26443507, PMID 14224841, PMID 4152574, PMID 6337636, PMID 12133, PMID 6319365, PMID 6089111, PMID 9278503, PMID 16738553, PMID 6296787, PMID 7966312, PMID 8905232